# Hes1-TLE1 complex

Organism: Mammalia
Source: CORUM
Purification: two hybrid;  pull down
Reference: PMID 8687460

Subunits (2):
- Hes1: Transcription factor HES-1 
- TLE1: Transducin-like enhancer protein 1

Functions: negative regulation of transcription, DNA-templated; DNA binding; Notch signaling pathway; neurogenesis; generation of neurons; nucleus
